OptFlux repository model AraGEM: Reactions with no subsystem
Organism: Arabidopsis thaliana
1 reaction and 1 gene.

1. glycine decarboxylase (R01221_m), EC 2.1.2.10
   Glycine_m + Tetrahydrofolate + NAD+ <-> 5,10-Methylenetetrahydrofolate + NH3_m + CO2_m + NADH + H+_m  (mitochondrion)
   Genes: AT1G11860 Closed in the default model.